EC 5.1.3.14: UDP-N-acetylglucosamine 2-epimerase (non-hydrolyzing)

Reaction catalysed:
- UDP-N-acetyl-alpha-D-glucosamine = UDP-N-acetyl-alpha-D-mannosamine
Other names: UDP-GlcNAc-2-epimerase; UDP-N-acetyl-D-glucosamine 2-epimerase; uridine diphosphate-N-acetylglucosamine-2'-epimerase; uridine diphosphoacetylglucosamine 2'-epimerase; uridine diphospho-N-acetylglucosamine 2'-epimerase
Comments:
- This bacterial enzyme catalyzes the reversible interconversion of UDP-GlcNAc and UDP-ManNAc.
- The latter is used in a variety of bacterial polysaccharide biosyntheses. cf. EC 3.2.1.183.
Class: Isomerases (EC 5.-.-.-) > Racemases and epimerases (EC 5.1.-.-) > Acting on carbohydrates and derivatives (EC 5.1.3.-)
Rhea reactions: UDP-N-acetyl-alpha-D-glucosamine = UDP-N-acetyl-alpha-D-mannosamine (RHEA:17213)
Pathways recorded on its proteins:
- Bacterial outer membrane biogenesis; enterobacterial common antigen biosynthesis (5)
- Glycan metabolism; exopolysaccharide EPS I biosynthesis (2)
- Capsule biogenesis; capsule polysaccharide biosynthesis (2)
- Cell wall biogenesis; poly(glycerol phosphate) teichoic acid biosynthesis (1)
- Bacterial outer membrane biogenesis; LPS O-antigen biosynthesis (1)

Swiss-Prot proteins (15 in 15 organisms):
- Bacillus subtilis (strain 168): mnaA (P39131)
- Campylobacter jejuni: HS11.17 (A0A0U3CEN8)
- Clostridium acetobutylicum (strain ATCC 824 / DSM 792 / JCM 1419 / IAM 19013 / LMG 5710 / NBRC 13948 / NRRL B-527 / VKM B-1787 / 2291 / W): CA_C2874 (P45360)
- Escherichia coli (strain K12): wecB (P27828)
- Escherichia coli O157:H7: wecB (Q8XAR8)
- Methanocaldococcus jannaschii (strain ATCC 43067 / DSM 2661 / JAL-1 / JCM 10045 / NBRC 100440) (Methanococcus jannaschii): wecB (Q58899)
- Methanococcus maripaludis (strain DSM 14266 / JCM 13030 / NBRC 101832 / S2 / LL): wecB (Q6LZC4)
- Neisseria meningitidis serogroup A / serotype 4A (strain DSM 15465 / Z2491): sacA (A0A0U1RGY0)
- Ralstonia nicotianae (strain ATCC BAA-1114 / GMI1000) (Ralstonia solanacearum): epsC (P58600)
- Ralstonia solanacearum (Pseudomonas solanacearum): epsC (P52641)
- Salmonella borreze: rfbC (P52642)
- Salmonella typhi: wecB (Q8Z388)
- Salmonella typhimurium (strain LT2 / SGSC1412 / ATCC 700720): wecB (Q9L6R5)
- Thermotoga maritima (strain ATCC 43589 / DSM 3109 / JCM 10099 / NBRC 100826 / MSB8): TM_1034 (Q9X0C4)
- Yersinia pestis: wecB (Q8ZAE3)
